Organism: Pseudomonas aeruginosa PAO1
Location: Cytoplasmic Membrane
General function: transport
Specific function: transporter activity

Gene Ontology
Component: membrane
Function: transporter activity
Process: transport

Protein: MuxC probable RND efflux transporter (muxC, PA2526); also called yegO